EC 1.7.1.7: GMP reductase (BRENDA) (part 1 of 2)
Synonyms: EC 1.6.6.8, GMPR2, guaC, Guanosine 5'-monophosphate oxidoreductase, guanosine 5'-monophosphate reductase, guanosine monophosphate reductase, guanosine monophosphate reductase 2, guanosine-5'-monophosphate reductase, guanylate reductase, NADPH:GMP oxidoreductase (deaminating), reductase, guanylate
BRENDA pathways: purine metabolism
KEGG pathways: Purine metabolism

Protein:
- Escherichia coli, Bos taurus, Leishmania donovani, Salmonella enterica subsp. enterica serovar Typhimurium, Mycoplasma mycoides, Homo sapiens, Artemia salina, Klebsiella aerogenes, no activity in Haemophilus influenzae, no activity in Mycoplasma genitalium, Rhodobacter capsulatus, Rhodobacter capsulatus B10, Trypanosoma brucei, Trypanosoma brucei ILTat [Moffat 1985, Stephens 1973, Andrews 1988, Spector 1982, Neuhard 1987, Mitchell 1978, Spector 1979, Renart 1976, Renart 1974, Mackenzie 1973, Brox 1968, Mager 1960, Deng 2002, Ji 2003, Mohamed Fahmy Gad El-Rab 2006, Li 2006, Martinelli 2011, Imamura 2020]
- enzyme synthesis is induced by 6-diazo-5-oxo-L-norleucine and glutamine starvation; Salmonella enterica subsp. enterica serovar Typhimurium [Garber 1980]
- mutants containing mutations in the salvage pathway of purine synthesis; Bacillus subtilis [Endo 1983]
- other name Methanococcus jannaschii; no activity in Methanocaldococcus jannaschii [Deng 2002]
- G0UMT0; Trypanosoma congolense, Trypanosoma congolense IL3000 [Sarwono 2017]
- GMPR (P36959); Homo sapiens [Wawrzyniak 2013, Sommerville 2020]
- GMPR (P36959), GMPR2 (Q9P2T1); Homo sapiens [Bessho 2016, Bairagya 2021]
- GMPR (Q4QEB3); Leishmania major [Smith 2016]
- Gmpr (Q9Z244) (mRNA increases 30fold in brown adipose tissue within 6 h of cold exposure); Rattus norvegicus [Salvatore 1998]
- GMPR2 (Q9P2T1); Homo sapiens [Deng 2002, Zhang 2003, Rosenberg 2016, Rosenberg 2018]
- Tb05.1P6.110;Tb927.5.2080 (Q57ZS7) (cf. EC 1.1.1.205); Trypanosoma brucei brucei, Trypanosoma brucei brucei 927/4 GUTat10.1 [Bessho 2016]

Reaction and mechanism:
- IMP + NH3 + NADP+ = GMP + NADPH + H+ (catalytic reaction mechanism, overview. GMPR catalyzes two different chemical transformations at the same active site via two different cofactor conformations, analysis by subtesla high resolution field cycling NMR relaxometry); Homo sapiens [Rosenberg 2016]
- IMP + NH3 + NADP+ = GMP + NADPH + H+ (first order reaction); Homo sapiens [Mackenzie 1973]
- IMP + NH3 + NADP+ = GMP + NADPH + H+ (mechanism: ordered sequential with GMP binding first); Homo sapiens [Spector 1979]
- IMP + NH3 + NADP+ = GMP + NADPH + H+ (ordered bi-bi kinetic mechanism, in which GMP binds first to the enzyme followed by NADPH binding, and NADP+ dissociates first followed by IMP release. GMP and IMP binding are thermodynamically favorable processes. Hydride transfer contributes to the rate-limiting step, and protonation and hydride transfer steps take place in the same transition state, lending support to a concerted mechanism. Product release does not contribute to the rate-limiting step of the reaction); Escherichia coli [Martinelli 2011]
- IMP + NH3 + NADP+ = GMP + NADPH + H+ (ordered bibi kinetic mechanism, in which GMP binds first to the enzyme followed by NADPH binding, and NADP+ dissociates first followed by IMP release); Escherichia coli [Martinelli 2011]

Natural substrates and products:
- GMP + NADPH + H+ -> IMP + NH3 + NADP+; Homo sapiens, Leishmania major, Trypanosoma congolense, Trypanosoma congolense IL3000, Trypanosoma brucei brucei, Trypanosoma brucei brucei 927/4 GUTat10.1, Trypanosoma brucei, Trypanosoma brucei ILTat [Wawrzyniak 2013, Rosenberg 2016, Smith 2016, Sarwono 2017, Bessho 2016, Sommerville 2020, Imamura 2020]
- GMP + NADPH + H+ <=> IMP + NH3 + NADP+; Homo sapiens [Rosenberg 2018, Bairagya 2021]
- IMP + NH3 + NADP+ <=> GMP + NADPH + H+; Homo sapiens [Rosenberg 2018, Bairagya 2021]
- NADPH + guanosine 5'-phosphate -> NADP+ + inosine 5'-phosphate + NH3 (enzyme may play a role in brown fat response); Rattus norvegicus [Salvatore 1998]
- NADPH + guanosine 5'-phosphate -> NADP+ + inosine 5'-phosphate + NH3 (involved in salvage pathway of purine synthesis); Bacillus subtilis [Endo 1983]
- NADPH + guanosine 5'-phosphate => NADP+ + inosine 5'-phosphate + NH3 (enzyme is involved in interconversion of purine ribonucleotides); Salmonella enterica subsp. enterica serovar Typhimurium [Garber 1980]
- NADPH + guanosine 5'-phosphate => NADP+ + inosine 5'-phosphate + NH3 (essential for the salvage pathway of purine ribonucleotide biosynthesis); Homo sapiens [Ji 2003]
- NADPH + guanosine 5'-phosphate => NADP+ + inosine 5'-phosphate + NH3 (important for the maintenance of the intracellular adenine guanine balance, possible role in the regulation of differentiation of leukemia cells); Homo sapiens [Zhang 2003]

Substrates and products:
- enzyme nucleotide bindng analysis, nucleotide binding alters the quarternary structure of the enzyme, overview; Leishmania major [Smith 2016]
- dGMP + NADPH + H+ <=> dIMP + NH3 + NADP+ (dGMP is a poor substrate); Homo sapiens [Rosenberg 2018]
- dIMP + NH3 + NADP+ <=> dGMP + NADPH + H+ (dIMP is a poor substrate); Homo sapiens [Rosenberg 2018]
- GMP + NADPH + H+ -> IMP + NH3 + NADP+ (reductive deamination of GMP, the back conversion of IMP to GMP is highly unfavorable); Leishmania major [Smith 2016]
- NADPH + guanosine 5'-phosphate -> NADP+ + inosine 5'-phosphate + NH3; Escherichia coli, Bos taurus, Bacillus subtilis, Leishmania donovani, Salmonella enterica subsp. enterica serovar Typhimurium, Mycoplasma mycoides, Artemia salina, Klebsiella aerogenes, Rattus norvegicus, Homo sapiens [Moffat 1985, Stephens 1973, Endo 1983, Andrews 1988, Spector 1982, Neuhard 1987, Mitchell 1978, Renart 1976, Brox 1968, Salvatore 1998, Deng 2002]
- NADPH + guanosine 5'-phosphate -> NADP+ + inosine 5'-phosphate + NH3 (arabinosylGMP, 2'-dGMP and 8-azaGMP are reductively deaminated to their corresponding IMP analog at rates 1-2% the rate with GMP); Homo sapiens [Spector 1979]
- NADPH + guanosine 5'-phosphate -> NADP+ + inosine 5'-phosphate + NH3 (less than 10% of the NADPH rate: thionicotinamide-NADPH, deamino-NADPH, 3-acetylpyrimidine-NADPH); Homo sapiens [Spector 1979]
- NADPH + guanosine 5'-phosphate -> NADP+ + inosine 5'-phosphate + NH3 (product: GMP and IMP binding are thermodynamically favorable processes. Protonation and hydride transfer steps take place in the same transition state. Product release does not contribute to the rate-limiting step of the reaction); Escherichia coli [Martinelli 2011]
- NADPH + guanosine 5'-phosphate <=> NADP+ + inosine 5'-phosphate + NH3 (the rate of the reverse reaction is 6% of the forward reaction); Artemia salina [Renart 1974]
- NADPH + guanosine 5'-phosphate => NADP+ + inosine 5'-phosphate + NH3; Salmonella enterica subsp. enterica serovar Typhimurium, Homo sapiens [Garber 1980, Mackenzie 1973, Ji 2003, Zhang 2003, Li 2006]
- NADPH + guanosine 5'-phosphate => NADP+ + inosine 5'-phosphate + NH3 (specific for GMP); Salmonella enterica subsp. enterica serovar Typhimurium, Escherichia coli, Klebsiella aerogenes [Mager 1960]
- NADPH + H+ + guanosine 5'-phosphate -> NADP+ + inosine 5'-phosphate + NH3; Escherichia coli [Martinelli 2011]

Cofactors:
- no activity detected with NADH or adenosine 5'-phosphate; Escherichia coli [Martinelli 2011]
- no activity with NADH; Leishmania major [Smith 2016]
- no cofactor: NADH; Escherichia coli [Martinelli 2011]
- NADP+; Artemia salina [Renart 1974]
- NADPH; Homo sapiens, Escherichia coli, Trypanosoma congolense, Trypanosoma brucei brucei, Trypanosoma brucei [Deng 2002, Ji 2003, Zhang 2003, Li 2006, Martinelli 2011, Wawrzyniak 2013, Rosenberg 2016, Sarwono 2017, Bessho 2016, Rosenberg 2018, Sommerville 2020, Bairagya 2021, Imamura 2020]
- NADPH (binding analysis); Leishmania major [Smith 2016]
- NADPH (no activity with NADH); Homo sapiens [Spector 1979, Deng 2002]
- NADPH (specific for); Bos taurus, Mycoplasma mycoides, Artemia salina, Salmonella enterica subsp. enterica serovar Typhimurium, Escherichia coli, Klebsiella aerogenes [Stephens 1973, Mitchell 1978, Renart 1974, Mager 1960]

Metals and ions:
- no requirement for monovalent or divalent cations; Salmonella enterica subsp. enterica serovar Typhimurium, Escherichia coli, Klebsiella aerogenes [Mager 1960]
- the human enzyme is not activated in the presence of KCl instead of NaCl; Homo sapiens [Bessho 2016]
- Cd2+; Rhodobacter capsulatus [Mohamed Fahmy Gad El-Rab 2006]
- KCl (highly activating, best monovalent cation, amino acid sequences of putative K+-binding sites of TbGMPR, overview); Trypanosoma brucei brucei [Bessho 2016]
- NaCl (activating); Homo sapiens, Trypanosoma brucei brucei [Bessho 2016]
- NH4Cl (highly activating); Trypanosoma brucei brucei [Bessho 2016]

Activators (+):
- no sulfhydryl donor required for activity; Homo sapiens [Deng 2002]
- 2-mercaptoethanol (2 mM required for maximal activity); Klebsiella aerogenes [Brox 1968]
- 2-mercaptoethanol (activation); Homo sapiens [Mackenzie 1973]
- 2-mercaptoethanol (in absence of mercaptoethanol 50% of maximal velocity); Artemia salina [Renart 1974]
- cysteine (2 mM required for maximal activity); Klebsiella aerogenes [Brox 1968]
- diguanosine 5',5'''-(P1-P4-tetraphosphate); Artemia salina [Renart 1976]
- dithiothreitol (activation); Homo sapiens [Mackenzie 1973]
- GSH (2 mM required for maximal activity); Klebsiella aerogenes [Brox 1968]
- GTP (nonessential activator); Homo sapiens [Spector 1979]
- thioglycolic acid (activation); Homo sapiens [Mackenzie 1973]

Inhibitors (-):
- no inhibition by ribavirin 5'-monophosphate; no inhibition by ribavirin 5'-monophosphate; Homo sapiens [Bessho 2016]
- not inhibited by ATP; Bos taurus, Artemia salina, Homo sapiens [Stephens 1973, Renart 1974, Deng 2002]
- not inhibited by KCN; Escherichia coli, Klebsiella aerogenes, Salmonella enterica subsp. enterica serovar Typhimurium [Mager 1960]
- ribavirin acts as an anti-trypanosomal drug in vitro with IC50 = 0.0254 mM; Trypanosoma brucei brucei [Bessho 2016]
- 2'-dXMP; Homo sapiens [Spector 1979]
- 5,5'-dithiobis(2-nitrobenzoate) (0.66 mM, 33% inhibition after 30 min); Homo sapiens [Mackenzie 1973]
- 6-Chloro-9-beta-D-ribofuranosylpurine 5'-phosphate (0.01 mM, 80% inhibition after 40 min, 1 mM GMP protect); Klebsiella aerogenes [Brox 1968]
- 6-Chloropurine ribonucleotide; Homo sapiens [Spector 1979]
- 6-Thio-GMP; Homo sapiens [Spector 1979]
- 6-Thio-GMP (0.009 mM, 81% inhibition after 30 min); Klebsiella aerogenes [Brox 1968]
- 6-thio-IMP; Homo sapiens [Spector 1979]
- 6-thio-IMP (0.32 mM, 75% inhibition after 15 min); Klebsiella aerogenes [Brox 1968]
- 6-Thio-XMP; Homo sapiens [Spector 1979]
- 8-Aza-7-deaza-XMP; Homo sapiens [Spector 1979]
- 8-Aza-XMP; Homo sapiens [Spector 1979]
- adenosine 2'-phosphate; Klebsiella aerogenes [Brox 1968]
- ADP (2 mM, 85% inhibition); Klebsiella aerogenes [Brox 1968]
- AMP; Klebsiella aerogenes [Brox 1968]
- AMP (2 mM, 56% inhibition); Mycoplasma mycoides [Mitchell 1978]
- AMP (weak); Escherichia coli, Klebsiella aerogenes, Salmonella enterica subsp. enterica serovar Typhimurium [Mager 1960]
- arabinosyl-XMP; Homo sapiens [Spector 1979]
- ATP; Escherichia coli, Klebsiella aerogenes, Salmonella enterica subsp. enterica serovar Typhimurium [Mager 1960]
- ATP (0.4 mM, 92% inhibition); Klebsiella aerogenes [Brox 1968]
- ATP (no inhibition without Mg2+, MgATP: no inhibition at 0.010 mM-0.100 mM GMP, strong inhibition below 0.010 mM); Mycoplasma mycoides [Mitchell 1978]
- Ca2+ (1 mM, 49% inhibition); Homo sapiens [Deng 2002]
- Ca2+ (10 mM, 54% inhibition); Homo sapiens [Mackenzie 1973]
- Cu2+; Homo sapiens [Mackenzie 1973]
- Cu2+ (1 mM, more than 90% inhibition); Homo sapiens [Deng 2002]
- Disulfiram; Homo sapiens [Bairagya 2021]
- Fe2+ (10 mM, more than 90% inhibition); Homo sapiens [Mackenzie 1973]
- GTP (0.05 mM, 30% inhibition); Homo sapiens [Deng 2002]
- GTP (slight); Klebsiella aerogenes [Brox 1968]
- IMP; Homo sapiens, Klebsiella aerogenes, Escherichia coli, Salmonella enterica subsp. enterica serovar Typhimurium [Mackenzie 1973, Brox 1968, Mager 1960]
- IMP (0.05 mM, 25% inhibition, competitive vs. GMP); Bos taurus [Stephens 1973]
- IMP (1 mM, 10% inhibition, 2 mM, 20% inhibition); Artemia salina [Renart 1974]
- IMP (competitive versus GMP); Leishmania major [Smith 2016]
- iodoacetamide (progressive inhibition, 2 mM GMP protect); Klebsiella aerogenes [Brox 1968]
- iodoacetate (progressive inhibition, 2 mM GMP protect); Klebsiella aerogenes [Brox 1968]
- Mg2+ (1 mM, 9% inhibition); Homo sapiens [Deng 2002]
- Mg2+ (10 mM, more than 90% inhibition, 1 mM, 12% inhibition); Homo sapiens [Mackenzie 1973]
- mizoribine; Homo sapiens [Bairagya 2021]
- mizoribine 5'-monophosphate (MZP); Trypanosoma brucei brucei [Bessho 2016]
- mizoribine 5'-monophosphate (MZP, moderate inhibition; MZP, moderate inhibition); Homo sapiens [Bessho 2016]
- Mn2+; Homo sapiens [Mackenzie 1973]
- Mycophenolic acid (MPA); Trypanosoma congolense [Sarwono 2017]
- Mycophenolic acid (competitive versus NADPH); Leishmania major [Smith 2016]
- NH4Cl; Homo sapiens [Bessho 2016]
- Ni2+; Homo sapiens [Mackenzie 1973]
- Ni2+ (1 mM, more than 90% inhibition); Homo sapiens [Deng 2002]
- p-hydroxymercuribenzoate; Artemia salina [Renart 1974]
- p-hydroxymercuribenzoate (0.66 mM, 18% inhibition after 30 min); Homo sapiens [Mackenzie 1973]
- p-mercuribenzoate (2 mM, complete inhibition, complete protection by 2 mM GSH); Klebsiella aerogenes [Brox 1968]
- ribavirin; Homo sapiens [Bairagya 2021]
- ribavirin 5'-monophosphate; Trypanosoma brucei [Imamura 2020]
- ribavirin 5'-monophosphate (RMP, competitive inhibition); Trypanosoma brucei brucei [Bessho 2016]
- XMP; Homo sapiens [Mackenzie 1973]
- XMP (0.0005 mM, 89% inhibition); Bos taurus [Stephens 1973]
- XMP (0.001 mM, more than 50% inhibition; GTP and diguanosine tetraphosphate counteract inhibition); Artemia salina [Renart 1976]
- XMP (0.05 mM, 99% inhibition); Homo sapiens [Deng 2002]
- XMP (competitive vs. GMP, noncompetitive vs. NADPH); Homo sapiens [Spector 1979]
- XTP (0.05 mM, 50% inhibition); Homo sapiens [Deng 2002]
- Zn2+ (1 mM, 86% inhibition); Homo sapiens [Deng 2002]
- Zn2+ (10 mM, more than 90% inhibition); Homo sapiens [Mackenzie 1973]

Ki:
- inhibition kinetics; Trypanosoma brucei brucei [Bessho 2016]
- 0.00001 mM for XMP; Bos taurus [Stephens 1973]
- 0.00017 mM for XMP; Homo sapiens [Spector 1979]
- 0.0003 mM for 8-Aza-XMP; Homo sapiens [Spector 1979]
- 0.0011 mM for XMP; Homo sapiens [Mackenzie 1973]
- 0.00446 mM for ribavirin 5'-monophosphate (pH 8.0, 35°C); Trypanosoma brucei brucei [Bessho 2016]
- 0.014 mM for IMP (pH 6.9, 25°C, recombinant enzyme); Leishmania major [Smith 2016]
- 0.02 mM for Mycophenolic acid (pH 6.9, 25°C, recombinant enzyme); Leishmania major [Smith 2016]
- 0.026 mM for 2'-dXMP; Homo sapiens [Spector 1979]
- 0.035 mM for IMP; Artemia salina [Renart 1974]

IC50:
- 0.0237 mM for mizoribine 5'-monophosphate (pH 8.0, 35°C); Trypanosoma brucei brucei [Bessho 2016]
- 0.0693 mM for mizoribine 5'-monophosphate (pH 8.0, 35°C); Homo sapiens [Bessho 2016]
- 0.1018 mM for ribavirin 5'-monophosphate (pH 8.0, 35°C); Trypanosoma brucei brucei [Bessho 2016]
- 0.1191 mM for mizoribine 5'-monophosphate (pH 8.0, 35°C); Homo sapiens [Bessho 2016]

KM:
- Michaelis-Menten steady-state kinetics; Homo sapiens, Trypanosoma brucei brucei [Bessho 2016]
- steady-state kinetic analysis; Leishmania major [Smith 2016]
- 0.0014 mM for GMP; Bos taurus [Stephens 1973]
- 0.0026 mM for GMP; Homo sapiens [Spector 1979]
- 0.0032 mM for GMP (wild type enzyme, at pH 7.8 and 25°C); Homo sapiens [Rosenberg 2018]
- 0.0049 mM for GMP; Homo sapiens [Mackenzie 1973]
- 0.005 mM for GMP (two Km values); Artemia salina [Renart 1976]
- 0.0055 mM for guanosine 5'-phosphate (pH 7.8, 25°C); Escherichia coli [Martinelli 2011]
- 0.0075 mM for GMP (data from the low concentration range); Homo sapiens [Spector 1979]
- 0.0085 mM for NADPH; Homo sapiens [Mackenzie 1973]
- 0.0094 mM for GMP; Mycoplasma mycoides [Mitchell 1978]
- 0.01 mM for GMP; Artemia salina [Renart 1974]
- 0.01 mM for NADPH; Mycoplasma mycoides [Mitchell 1978]
- 0.0123 mM for NADPH (pH 8.0, 35°C); Trypanosoma brucei brucei [Bessho 2016]
- 0.0147 mM for NADPH (pH 7.8, 25°C); Escherichia coli [Martinelli 2011]
- 0.015 mM for dGMP (wild type enzyme, at pH 7.8 and 25°C); Homo sapiens [Rosenberg 2018]
- 0.016 mM for NADPH (wild type enzyme, with GMP as cosubstrate, at pH 7.8 and 25°C); Homo sapiens [Rosenberg 2018]
- 0.0169 mM for NADPH; Homo sapiens [Spector 1979]
- 0.0174 mM for GMP; Homo sapiens [Deng 2002]
- 0.0178 mM for GMP (pH 8.0, 35°C); Homo sapiens [Bessho 2016]
- 0.0221 mM for GMP (pH 8.0, 35°C); Homo sapiens [Bessho 2016]
- 0.023 mM for IMP (wild type enzyme, at pH 7.8 and 25°C); Homo sapiens [Rosenberg 2018]
- 0.0266 mM for NADPH; Homo sapiens [Deng 2002]
- 0.0293 mM for NADPH (pH 8.0, 35°C); Homo sapiens [Bessho 2016]
- 0.031 mM for NADPH; Bos taurus [Stephens 1973]
- 0.0348 mM for NADPH (pH 8.0, 35°C); Homo sapiens [Bessho 2016]
- 0.05 mM for GMP (two Km values); Artemia salina [Renart 1976]
- 0.05 mM for NADP+ (wild type enzyme, with IMP and NH3 as cosubstrates, at pH 7.8 and 25°C); Homo sapiens [Rosenberg 2018]
- 0.0893 mM for GMP (pH 8.0, 35°C); Trypanosoma brucei brucei [Bessho 2016]
- 0.096 mM for GMP; Salmonella enterica subsp. enterica serovar Typhimurium, Escherichia coli, Klebsiella aerogenes [Mager 1960]
- 0.101 mM for NADPH (wild type enzyme, with GMP as cosubstrate, at pH 7.8 and 25°C); Homo sapiens [Rosenberg 2018]
- 0.109 mM for NADP+ (wild type enzyme, with IMP and NH3 as cosubstrates, at pH 7.8 and 25°C); Homo sapiens [Rosenberg 2018]
- 0.12 mM for NADPH (mutant enzyme D219A, with GMP as cosubstrate, at pH 7.8 and 25°C); Homo sapiens [Rosenberg 2018]
- 0.14 mM for dIMP (wild type enzyme, at pH 7.8 and 25°C); Homo sapiens [Rosenberg 2018]
- 0.38 mM for GMP (mutant enzyme D219A, at pH 7.8 and 25°C); Homo sapiens [Rosenberg 2018]
- 0.42 mM for NADP+ (mutant enzyme D219A, with IMP and NH3 as cosubstrates, at pH 7.8 and 25°C); Homo sapiens [Rosenberg 2018]
- 1.1 mM for IMP (mutant enzyme D219A, at pH 7.8 and 25°C); Homo sapiens [Rosenberg 2018]

kcat:
- 0.265 s-1 for GMP (pH 8.0, 35°C); Homo sapiens [Bessho 2016]
- 0.28 s-1 for guanosine 5'-phosphate (pH 7.8, 25°C); Escherichia coli [Martinelli 2011]
- 0.284 s-1 for GMP (pH 8.0, 35°C); Homo sapiens [Bessho 2016]
- 0.519 s-1 for GMP (pH 8.0, 35°C); Trypanosoma brucei brucei [Bessho 2016]

kcat/KM:
- 19 mM-1 s-1 for NADPH (pH 7.8, 25°C); Escherichia coli [Martinelli 2011]
- 51 mM-1 s-1 for guanosine 5'-phosphate (pH 7.8, 25°C); Escherichia coli [Martinelli 2011]

Specific activity:
- 212.0 units/mg, 1 unit is defined as the amount of enzyme giving an optical density change of 1.00/min; Klebsiella aerogenes [Brox 1968]
- 72.4 units/mg, 1 unit is defined as the amount of enzyme producing a decrease in absorbancy at 340 nm of 0.1 per min; Salmonella enterica subsp. enterica serovar Typhimurium, Escherichia coli, Klebsiella aerogenes [Mager 1960]
- 0.003-0.0076 µmol/min/mg (activity in extracts of cells grown on different media); Mycoplasma mycoides [Mitchell 1978]
- 0.0051 µmol/min/mg (activity in wild-type); Bacillus subtilis [Endo 1983]
- 0.0052 µmol/min/mg; Homo sapiens [Mackenzie 1973]
- 0.078 µmol/min/mg; Artemia salina [Renart 1974]
- 0.35 µmol/min/mg; Homo sapiens [Spector 1979]
- 0.564 µmol/min/mg; Artemia salina [Renart 1976]
- 0.66 µmol/min/mg (pH 7.8, 25°C); Escherichia coli [Martinelli 2011]
- 0.8 µmol/min/mg (activity in wild-type); Escherichia coli [Moffat 1985]
- 21.7 µmol/min/mg (pH 8.0, 35°C, with NaCl); Trypanosoma brucei brucei [Bessho 2016]
- 30.6 µmol/min/mg (pH 8.0, 35°C, with NH4Cl); Trypanosoma brucei brucei [Bessho 2016]
- 4.6 µmol/min/mg (activity in guaC mutant harbouring a guaC plasmid); Escherichia coli [Moffat 1985]
- 43.8 µmol/min/mg (pH 8.0, 35°C, with KCl); Trypanosoma brucei brucei [Bessho 2016]

Function:
- LmGMPR subunits may adopt conformations with Trp121 differentially exposed to the aqueous environment, binding of ATP resulted in an emission spectrum with a lambdamax centered at 350 nm indicative of a conformational change that position Trp121 into a more solvent exposed environment; Leishmania major [Smith 2016]
- kinetics and dynamics of GMP, IMP, and NADP+ when bound to enzyme GMPR: IMP and GMP are in fast exchange with GMPR. Analysis of interactions of substrate and cofactors with GMPR, epitope mapping, overview. Dynamic properties of ternary complexes in hydride transfer and deamination; Homo sapiens [Rosenberg 2016]
- evolution (GMPR shows high similarities in amino acid sequence and structure to inosine 5'-monophosphate dehydrogenase (IMPDH), EC 1.1.1.205, the enzyme catalyzing the NAD+-dependent oxidation of IMP to xanthosine 5'-monophosphate (XMP). But GMPR and IMPDH are generally distinguished by the cystathionine beta-synthase (CBS) domain, which is well conserved in IMPDHs but absent in GMPRs); Homo sapiens, Trypanosoma brucei brucei [Bessho 2016]
- malfunction (an enzyme mutation causes aberrant splicing, decreased enzyme protein levels in skeletal muscle of patient with autosomal dominant progressive external ophthalmoplegia, proliferating and quiescent cells, and is associated with subtle changes in nucleotide homeostasis protein levels and evidence of disturbed mitochondrial DNA maintenance in skeletal muscle); Homo sapiens [Sommerville 2020]
- malfunction (expression of guanosine monophosphate reductase (GMPR), an enzyme involved in de novo biosynthesis of purine nucleotides, is downregulated in invasive stages of human melanoma. Overexpression of catalytically inactive mutant GMPRC186A at levels comparable to overexpression of wild-type GMPR does not affect invasion in of melanoma cells); Homo sapiens [Wawrzyniak 2013]
- malfunction (loss of the cystathionine-beta-synthase, CBS, domain may impair the catalytic activity of mutant lmgmprDELTACBS and/or cause a disruption of the protein structure); Leishmania major [Smith 2016]
- metabolism (the enzyme activity establishes a link between guanosine metabolism and RHOGTPase-dependent melanoma cell invasion); Homo sapiens [Wawrzyniak 2013]
- physiological function (GMPR downregulates the amounts of several GTP-bound (active) RHO-GTPases, and suppresses the ability of melanoma cells to form invadopodia, to degrade extracellular matrix and invade in vitro, and to grow as tumor xenografts in vivo. Enzyme GMPR partially depletes intracellular GTP pools. GMPR is a melanoma invasion suppressor, its enzymatic activity affects melanoma cell invasion and melanoma cell tumorigenicity. GMPR affects formation of invadopodia and matrix degradation. GMPR differentially regulates activity of several RHO-family GTPases, overview); Homo sapiens [Wawrzyniak 2013]
- physiological function (enzyme GMPR modulates the concentration of intracellular guanosine in the pathogen); Trypanosoma congolense [Sarwono 2017]
- physiological function (the cystathionine-beta-synthase domains on the guanosine 5-monophosphate reductase regulates the enzymatic activity in response to guanylate nucleotide levels. Recombinant enzyme LmGMPR complements the DELTAguaC mutation in Escherichia coli strain H1174 lacking bacterial GMPR); Leishmania major [Smith 2016]

Expression:
- down-regulated (expression of guanosine monophosphate reductase (GMPR), an enzyme involved in de novo biosynthesis of purine nucleotides, is downregulated in invasive stages of human melanoma); Homo sapiens [Wawrzyniak 2013]

Localisation:
- cytosol; Homo sapiens [Sommerville 2020]
- glycosome (constitutive expression of TcGMPR in glycosomes at all of the parasite's developmental stages); Trypanosoma congolense [Sarwono 2017]
- glycosome (of Trypanosoma brucei bloodstream forms); Trypanosoma brucei brucei [Bessho 2016]

References:
[Moffat 1985] Moffat, K.G.; Mackinnon, G. Cloning of the Escherichia coli K-12 guaC gene following its transposition into the RP4:Mu cointegrate (1985), Gene, 40, 141-143.
[Stephens 1973] Stephens, R.W.; Whittaker, V.K. Calf thymus GMP reductase: control by XMP (1973), Biochem. Biophys. Res. Commun., 53, 975-981.
[Endo 1983] Endo, T.; Uratani, B.; Freese, E. Purine salvage pathways of Bacillus subtilis and effect of guanine on growth of GMP reductase mutants (1983), J. Bacteriol., 155, 169-179.
[Andrews 1988] Andrews, S.C.; Guest, J.R. Nucleotide sequence of the gene encoding the GMP reductase of Escherichia coli K12 (1988), Biochem. J., 255, 35-43.
[Spector 1982] Spector, T.; Jones, T.E. Guanosine 5-monophosphate reductase from Leishmania donovani. A possible chemotherapeutic target (1982), Biochem. Pharmacol., 31, 3891-3897.
[Neuhard 1987] Neuhard, J.; Nygaard, P. Escherichia coli and Salmonella typhimurium cellular and molecular biology (1987), American Society for Microbiology Washington (Neidhardt, F. C. , Ingraham, J. L. , Low, K. B. , Magasanik, B. , Schaechter, M. , Umbarger, E. , eds. ), 1, 445-473.
[Garber 1980] Garber, B.B.; Jochimsen, B.U.; Gots, J.S. Glutamine and related analogs regulate guanosine monophosphate reductase in Salmonella typhimurium (1980), J. Bacteriol., 143, 105-111.
[Mitchell 1978] Mitchell, A.; Sin, I.L.; Finch, L.R. Enzymes of purine metabolism in Mycoplasma mycoides subsp. mycoides (1978), J. Bacteriol., 134, 706-712.
[Spector 1979] Spector, T.; Jones, T.E.; Miller, R.L. Reaction mechanism and specificity of human GMP reductase. Substrates, inhibitors, activators, and inactivators (1979), J. Biol. Chem., 254, 2308-2315.
[Renart 1976] Renart, M.F.; Renart, J.; Sillero, M.A.G.; Sillero, A. Guanosine monophosphate reductase from Artemia salina: Inhibition by xanthosine monophosphate and activation by diguanosine tetraphosphate (1976), Biochemistry, 15, 4962-4966.
[Renart 1974] Renart, M.F.; Sillero, A. GMP reductase in Artemia salina (1974), Biochim. Biophys. Acta, 341, 178-186.
[Mackenzie 1973] Mackenzie, J.J.; Sorensen, L.B. Guanosine 5-phosphate reductase of human erythrocytes (1973), Biochim. Biophys. Acta, 327, 282-294.
[Brox 1968] Brox, L.W.; Hampton, A. Inactivation of guanosine 5-phosphate reductase by 6-chloro-, 6-mercapto-, and 2-amino-6-mercapto-9-beta-D-ribofuranosylpurine 5-phosphates (1968), Biochemistry, 7, 398-405.
[Mager 1960] Mager, J.; Magasanik, B. Guanosine 5'-phosphate reductase and its role in the interconversion of purine nucleotides (1960), J. Biol. Chem., 235, 1474-1478.
[Salvatore 1998] Salvatore, D.; Bartha, T.; Larsen, P.R. The guanosine monophosphate reductase gene is conserved in rats and its expression increases rapidly in brown adipose tissue during cold exposure (1998), J. Biol. Chem., 273, 31092-31096.
[Deng 2002] Deng, Y.; Wang, Z.; Ying, K.; Gu, S.; Ji, C.; Huang, Y.; Gu, X.; Wang, Y.; Xu, Y.; Li, Y.; Xie, Y.; Mao, Y. NADPH-dependent GMP reductase isoenzyme of human (GMPR2). Expression, purification, and kinetic properties (2002), Int. J. Biochem. Cell Biol., 34, 1035-1050.
[Ji 2003] Ji, C.N.; Ying, G.; Deng, Y.F.; Chen, S.; Zhang, W.H.; Shu, G.; Xie, Y.; Mao, Y.M. Purification, crystallization and preliminary X-ray studies of GMP reductase 2 from human (2003), Acta Crystallogr. Sect. D, 59, 1109-1110.
[Zhang 2003] Zhang, J.; Zhang, W.; Zou, D.; Chen, G.; Wan, T.; Zhang, M.; Cao, X. Cloning and functional characterization of GMPR2, a novel human guanosine monophosphate reductase, which promotes the monocytic differentiation of HL-60 leukemia cells (2003), J. Cancer Res. Clin. Oncol., 129, 76-83.
[Mohamed Fahmy Gad El-Rab 2006] Mohamed Fahmy Gad El-Rab, S.; Abdel-Fattah Shoreit, A.; Fukumori, Y. Effects of cadmium stress on growth, morphology, and protein expression in Rhodobacter capsulatus B10 (2006), Biosci. Biotechnol. Biochem., 70, 2394-2402.
[Li 2006] Li, J.; Wei, Z.; Zheng, M.; Gu, X.; Deng, Y.; Qiu, R.; Chen, F.; Ji, C.; Gong, W.; Xie, Y.; Mao, Y. Crystal structure of human guanosine monophosphate reductase 2 (GMPR2) in complex with GMP (2006), J. Mol. Biol., 355, 980-988.
[Martinelli 2011] Martinelli, L.K.; Ducati, R.G.; Rosado, L.A.; Breda, A.; Selbach, B.P.; Santos, D.S.; Basso, L.A. Recombinant Escherichia coli GMP reductase: kinetic, catalytic and chemical mechanisms, and thermodynamics of enzyme-ligand binary complex formation (2011), Mol. Biosyst., 7, 1289-1305.
[Wawrzyniak 2013] Wawrzyniak, J.A.; Bianchi-Smiraglia, A.; Bshara, W.; Mannava, S.; Ackroyd, J.; Bagati, A.; Omilian, A.R.; Im, M.; Fedtsova, N.; Miecznikowski, J.C.; Moparthy, K.C.; Zucker, S.N.; Zhu, Q.; Kozlova, N.I.; Berman, A.E.; Hoek, K.S.; Gudkov, A.V.; Shewach, D.S.; Morrison, C.D.; Nikiforov, M.A. A purine nucleotide biosynthesis enzyme guanosine monophosphate reductase is a suppressor of melanoma invasion (2013), Cell Rep., 5, 493-507 .
[Rosenberg 2016] Rosenberg, M.M.; Redfield, A.G.; Roberts, M.F.; Hedstrom, L. Substrate and Cofactor Dynamics on Guanosine Monophosphate Reductase Probed by High Resolution Field Cycling 31P NMR Relaxometry (2016), J. Biol. Chem., 291, 22988-22998 .
[Smith 2016] Smith, S.; Boitz, J.; Chidambaram, E.S.; Chatterjee, A.; Ait-Tihyaty, M.; Ullman, B.; Jardim, A. The cystathionine-beta-synthase domains on the guanosine 5'-monophosphate reductase and inosine 5'-monophosphate dehydrogenase enzymes from Leishmania regulate enzymatic activity in response to guanylate and adenylate nucleotide levels (2016), Mol. Microbiol., 100, 824-840 .
[Sarwono 2017] Sarwono, A.E.Y.; Suganuma, K.; Mitsuhashi, S.; Okada, T.; Musinguzi, S.P.; Shigetomi, K.; Inoue, N.; Ubukata, M. Identification and characterization of guanosine 5'-monophosphate reductase of Trypanosoma congolense as a drug target (2017), Parasitol. Int., 66, 537-544 .
[Bessho 2016] Bessho, T.; Okada, T.; Kimura, C.; Shinohara, T.; Tomiyama, A.; Imamura, A.; Kuwamura, M.; Nishimura, K.; Fujimori, K.; Shuto, S.; Ishibashi, O.; Kubata, B.K.; Inui, T. Novel characteristics of Trypanosoma brucei guanosine 5-monophosphate reductase distinct from host animals (2016), PLoS Negl. Trop. Dis., 10, e0004339 .
[Rosenberg 2018] Rosenberg, M.M.; Redfield, A.G.; Roberts, M.F.; Hedstrom, L. Dynamic characteristics of guanosine-5'-monophosphate reductase complexes revealed by high-resolution 31P field-cycling NMR relaxometry (2018), Biochemistry, 57, 3146-3154 .
[Sommerville 2020] Sommerville, E.W.; Dalla Rosa, I.; Rosenberg, M.M.; Bruni, F.; Thompson, K.; Rocha, M.; Blakely, E.L.; He, L.; Falkous, G.; Schaefer, A.M.; Yu-Wai-Man, P.; Chinnery, P.F.; Hedstrom, L.; Spinazzola, A.; Taylor, R.W.; Gorman, G.S. Identification of a novel heterozygous guanosine monophosphate reductase (GMPR) variant in a patient with a late-onset disorder of mitochondrial DNA maintenance (2020), Clin. Genet., 97, 276-286 .
[Bairagya 2021] Bairagya, H.R.; Tasneem, A.; Rai, G.P.; Reyaz, S. Structural and dynamical impact of water molecules at substrate- or product-binding sites in human GMPR enzyme A study by molecular dynamics simulations (2021), J. Phys. Chem. B, 125, 1351-1362 .
[Imamura 2020] Imamura, A.; Okada, T.; Mase, H.; Otani, T.; Kobayashi, T.; Tamura, M.; Kubata, B.K.; Inoue, K.; Rambo, R.P.; Uchiyama, S.; Ishii, K.; Nishimura, S.; Inui, T. Allosteric regulation accompanied by oligomeric state changes of Trypanosoma brucei GMP reductase through cystathionine-beta-synthase domain (2020), Nat. Commun., 11, 1837 .